Ston2 (MGI:MGI:1918272)
GO-CAM causal activity model. Organism: Mus musculus.

Annotated activities:
- Ston2 acts causally upstream of or within chemical synaptic transmission [curator inference: PMID 14726597]
- Ston2 acts causally upstream of or within hematopoietic progenitor cell differentiation [mutant phenotype: PMID 24029230]
- Ston2 has protein binding; input Syt1 [physical interaction: PMID 14726597]
Other statements:
- Ston2 (located in clathrin-coated vesicle (part of hippocampus; part of CNS neuron (sensu Vertebrata))) [direct assay: PMID 14726597]
- Ston2 (located in synaptic vesicle) [direct assay: PMID 14726597]